Reaction: S-Adenosyl-L-methionine + 2-Octaprenyl-6-hydroxyphenol <-> S-Adenosyl-L-homocysteine + 2-Octaprenyl-6-methoxyphenol (SABIO-RK)